Glycerophospholipid Metabolism in Escherichia coli (part 2 of 2)
Subsystem of Zhuang2011 - Ecoli FBA with membrane economics (BioModels MODEL1105030000), a genome-scale metabolic model of Escherichia coli. It holds 225 reactions and 20 genes.

114. 2 acyl glycerophospho ethanolamine acyltransferase n C180, EC 2.3.1.40
   2-Acyl-sn-glycero-3-phosphoethanolamine-n-C180 + ATP + octadecanoate-n-C180 => AMP + phosphatidylethanolamine-dioctadecanoyl-n-C180 + Diphosphate  (cytoplasm)
   Genes: aas

115. 2 acyl glycerophospho glycerol acyltransferase n C180
   2-Acyl-sn-glycero-3-phosphoglycerol-n-C180 + ATP + octadecanoate-n-C180 => AMP + Phosphatidylglycerol-dioctadecanoyl-n-C180 + Diphosphate  (cytoplasm)
   Genes: aas

116. Lysophospholipase L2 2 acylglycerophosphotidate n C181
   2-octadec-11-enoyl-sn-glycerol-3-phosphate + H2O => Glycerol-3-phosphate + 2 H + octadecenoate-n-C181  (cytoplasm)
   Genes: pldB

117. 2 acyl glycerophospho ethanolamine acyltransferase n C181
   2-Acyl-sn-glycero-3-phosphoethanolamine-n-C181 + ATP + octadecenoate-n-C181 => AMP + phosphatidylethanolamine-dioctadec-11-enoyl-n-C181 + Diphosphate  (cytoplasm)
   Genes: aas

118. 2 acyl glycerophospho glycerol acyltransferase n C181
   2-Acyl-sn-glycero-3-phosphoglycerol-n-C181 + ATP + octadecenoate-n-C181 => AMP + Phosphatidylglycerol-dioctadec-11-enoyl-n-C181 + Diphosphate  (cytoplasm)
   Genes: aas

119. Lysophospholipase L2 2 acylglycerophosphoethanolamine n C120
   2-Acyl-sn-glycero-3-phosphoethanolamine-n-C120 + H2O => Dodecanoate-n-C120 + sn-Glycero-3-phosphoethanolamine + H  (cytoplasm)
   Genes: pldB

120. Lysophospholipase L2 2 acylglycerophosphoethanolamine n C140
   2-Acyl-sn-glycero-3-phosphoethanolamine-n-C140 + H2O => sn-Glycero-3-phosphoethanolamine + H + tetradecanoate-n-C140  (cytoplasm)
   Genes: pldB

121. Lysophospholipase L2 2 acylglycerophosphoethanolamine n C141
   2-Acyl-sn-glycero-3-phosphoethanolamine-n-C141 + H2O => sn-Glycero-3-phosphoethanolamine + H + tetradecenoate-n-C141  (cytoplasm)
   Genes: pldB

122. Lysophospholipase L2 2 acylglycerophosphoethanolamine n C160, EC 3.1.1.5
   2-Acyl-sn-glycero-3-phosphoethanolamine-n-C160 + H2O => sn-Glycero-3-phosphoethanolamine + H + Hexadecanoate-n-C160  (cytoplasm)
   Genes: pldB

123. Lysophospholipase L2 2 acylglycerophosphoethanolamine n C161
   2-Acyl-sn-glycero-3-phosphoethanolamine-n-C161 + H2O => sn-Glycero-3-phosphoethanolamine + H + Hexadecenoate-n-C161  (cytoplasm)
   Genes: pldB

124. Lysophospholipase L2 2 acylglycerophosphoethanolamine n C180, EC 3.1.1.5
   2-Acyl-sn-glycero-3-phosphoethanolamine-n-C180 + H2O => sn-Glycero-3-phosphoethanolamine + H + octadecanoate-n-C180  (cytoplasm)
   Genes: pldB

125. Lysophospholipase L2 2 acylglycerophosphoethanolamine n C181
   2-Acyl-sn-glycero-3-phosphoethanolamine-n-C181 + H2O => sn-Glycero-3-phosphoethanolamine + H + octadecenoate-n-C181  (cytoplasm)
   Genes: pldB

126. Lysophospholipase L2 2 acylglycerophosphoglycerol n C120
   2-Acyl-sn-glycero-3-phosphoglycerol-n-C120 + H2O => Dodecanoate-n-C120 + Glycerophosphoglycerol + H  (cytoplasm)
   Genes: pldB

127. Lysophospholipase L2 2 acylglycerophosphoglycerol n C140
   2-Acyl-sn-glycero-3-phosphoglycerol-n-C140 + H2O => Glycerophosphoglycerol + H + tetradecanoate-n-C140  (cytoplasm)
   Genes: pldB

128. Lysophospholipase L2 2 acylglycerophosphoglycerol n C141
   2-Acyl-sn-glycero-3-phosphoglycerol-n-C141 + H2O => Glycerophosphoglycerol + H + tetradecenoate-n-C141  (cytoplasm)
   Genes: pldB

129. Lysophospholipase L2 2 acylglycerophosphoglycerol n C160
   2-Acyl-sn-glycero-3-phosphoglycerol-n-C160 + H2O => Glycerophosphoglycerol + H + Hexadecanoate-n-C160  (cytoplasm)
   Genes: pldB

130. Lysophospholipase L2 2 acylglycerophosphoglycerol n C161
   2-Acyl-sn-glycero-3-phosphoglycerol-n-C161 + H2O => Glycerophosphoglycerol + H + Hexadecenoate-n-C161  (cytoplasm)
   Genes: pldB

131. Lysophospholipase L2 2 acylglycerophosphoglycerol n C180
   2-Acyl-sn-glycero-3-phosphoglycerol-n-C180 + H2O => Glycerophosphoglycerol + H + octadecanoate-n-C180  (cytoplasm)
   Genes: pldB

132. Lysophospholipase L2 2 acylglycerophosphoglycerol n C181
   2-Acyl-sn-glycero-3-phosphoglycerol-n-C181 + H2O => Glycerophosphoglycerol + H + octadecenoate-n-C181  (cytoplasm)
   Genes: pldB

133. phosphatidylglycerol phosphate phosphatase periplasm n C140, EC 3.1.3.27
   H2O + Phosphatidylglycerophosphate-didodecanoyl-n-C120 => Phosphatidylglycerol-didodecanoyl-n-C120 + Phosphate  (periplasm)
   Genes: pgpB or pgpA

134. cardiolipin synthase periplasmic n C120
   2 Phosphatidylglycerol-didodecanoyl-n-C120 <=> cardiolipin-tetradodecanoyl-n-C120 + Glycerol  (periplasm)
   Genes: clsA or clsB

135. cardiolipin hydrolase periplasm n C120
   cardiolipin-tetradodecanoyl-n-C120 + H2O => H + 1-2-didodecanoyl-sn-glycerol-3-phosphate + Phosphatidylglycerol-didodecanoyl-n-C120  (periplasm)

136. Phosphatidate phosphatase periplasmic n C120
   H2O + 1-2-didodecanoyl-sn-glycerol-3-phosphate => 1-2-Diacyl-sn-glycerol-didodecanoyl-n-C120 + Phosphate  (periplasm)
   Genes: pgpB

137. Phospholipase A1 phosphatidate n C120  periplasm, EC 3.1.1.32
   H2O + 1-2-didodecanoyl-sn-glycerol-3-phosphate => 2-dodecanoyl-sn-glycerol-3-phosphate + Dodecanoate-n-C120  (periplasm)
   Genes: pldA

138. Phospholipase A2 phosphatidate n C120  periplasm, EC 3.1.1.4
   H2O + 1-2-didodecanoyl-sn-glycerol-3-phosphate => 1-dodecanoyl-sn-glycerol-3-phosphate + Dodecanoate-n-C120 + H  (periplasm)
   Genes: pldA

139. Lysophospholipase L1 2 acylglycerophosphotidate n C120  periplasm, EC 3.1.1.5
   1-dodecanoyl-sn-glycerol-3-phosphate + H2O => Dodecanoate-n-C120 + Glycerol-3-phosphate + H  (periplasm)
   Genes: tesA

140. Phospholipase A1 phosphatidylglycerol n C120  periplasm
   H2O + Phosphatidylglycerol-didodecanoyl-n-C120 => 2-Acyl-sn-glycero-3-phosphoglycerol-n-C120 + Dodecanoate-n-C120 + H  (periplasm)
   Genes: pldA

141. Phospholipase A2 phosphatidylglycerol n C120  periplasm
   H2O + Phosphatidylglycerol-didodecanoyl-n-C120 => 1-Acyl-sn-glycero-3-phosphoglycerol-n-C120 + Dodecanoate-n-C120 + H  (periplasm)
   Genes: pldA

142. Lysophospholipase L1 2 acylglycerophosphoglycerol n C120  periplasm
   1-Acyl-sn-glycero-3-phosphoglycerol-n-C120 + H2O => Dodecanoate-n-C120 + Glycerophosphoglycerol + H  (periplasm)
   Genes: tesA

143. Glycerophosphodiester phosphodiesterase Glycerophosphoglycerol, EC 3.1.4.46
   Glycerophosphoglycerol + H2O => Glycerol-3-phosphate + Glycerol + H  (periplasm)
   Genes: glpQ

144. cardiolipin synthase periplasmic n C140
   2 Phosphatidylglycerol-ditetradecanoyl-n-C140 <=> cardiolipin-tetratetradecanoyl-n-C140 + Glycerol  (periplasm)
   Genes: clsA or clsB

145. cardiolipin hydrolase periplasm n C140
   cardiolipin-tetratetradecanoyl-n-C140 + H2O => H + 1-2-ditetradecanoyl-sn-glycerol-3-phosphate + Phosphatidylglycerol-ditetradecanoyl-n-C140  (periplasm)

146. Phosphatidate phosphatase periplasmic n C140
   H2O + 1-2-ditetradecanoyl-sn-glycerol-3-phosphate => 1-2-Diacyl-sn-glycerol-ditetradecanoyl-n-C140 + Phosphate  (periplasm)
   Genes: pgpB

147. Phospholipase A1 phosphatidate n C140  periplasm, EC 3.1.1.32
   H2O + 1-2-ditetradecanoyl-sn-glycerol-3-phosphate => 2-tetradecanoyl-sn-glycerol-3-phosphate + tetradecanoate-n-C140  (periplasm)
   Genes: pldA

148. Phospholipase A2 phosphatidate n C140  periplasm, EC 3.1.1.4
   H2O + 1-2-ditetradecanoyl-sn-glycerol-3-phosphate => 1-tetradecanoyl-sn-glycerol-3-phosphate + H + tetradecanoate-n-C140  (periplasm)
   Genes: pldA

149. Lysophospholipase L1 2 acylglycerophosphotidate n C140  periplasm, EC 3.1.1.5
   1-tetradecanoyl-sn-glycerol-3-phosphate + H2O => Glycerol-3-phosphate + H + tetradecanoate-n-C140  (periplasm)
   Genes: tesA

150. Phospholipase A1 phosphatidylglycerol n C140  periplasm
   H2O + Phosphatidylglycerol-ditetradecanoyl-n-C140 => 2-Acyl-sn-glycero-3-phosphoglycerol-n-C140 + H + tetradecanoate-n-C140  (periplasm)
   Genes: pldA

151. Phospholipase A2 phosphatidylglycerol n C140  periplasm
   H2O + Phosphatidylglycerol-ditetradecanoyl-n-C140 => 1-Acyl-sn-glycero-3-phosphoglycerol-n-C140 + H + tetradecanoate-n-C140  (periplasm)
   Genes: pldA

152. Lysophospholipase L1 2 acylglycerophosphoglycerol n C140  periplasm
   1-Acyl-sn-glycero-3-phosphoglycerol-n-C140 + H2O => Glycerophosphoglycerol + H + tetradecanoate-n-C140  (periplasm)
   Genes: tesA

153. cardiolipin synthase periplasmic n C141
   2 Phosphatidylglycerol-ditetradec-7-enoyl-n-C141 <=> cardiolipin-tetratetradec-7-enoyl-n-C141 + Glycerol  (periplasm)
   Genes: clsA or clsB

154. cardiolipin hydrolase periplasm n C141
   cardiolipin-tetratetradec-7-enoyl-n-C141 + H2O => H + 1-2-ditetradec-7-enoyl-sn-glycerol-3-phosphate + Phosphatidylglycerol-ditetradec-7-enoyl-n-C141  (periplasm)

155. Phosphatidate phosphatase periplasmic n C141
   H2O + 1-2-ditetradec-7-enoyl-sn-glycerol-3-phosphate => 1-2-Diacyl-sn-glycerol-ditetradec-7-enoyl-n-C141 + Phosphate  (periplasm)
   Genes: pgpB

156. Phospholipase A1 phosphatidate n C141  periplasm, EC 3.1.1.32
   H2O + 1-2-ditetradec-7-enoyl-sn-glycerol-3-phosphate => 2-tetradec-7-enoyl-sn-glycerol-3-phosphate + tetradecenoate-n-C141  (periplasm)
   Genes: pldA

157. Phospholipase A2 phosphatidate n C141  periplasm, EC 3.1.1.4
   H2O + 1-2-ditetradec-7-enoyl-sn-glycerol-3-phosphate => 1-tetradec-7-enoyl-sn-glycerol-3-phosphate + H + tetradecenoate-n-C141  (periplasm)
   Genes: pldA

158. Lysophospholipase L1 2 acylglycerophosphotidate n C141  periplasm, EC 3.1.1.5
   1-tetradec-7-enoyl-sn-glycerol-3-phosphate + H2O => Glycerol-3-phosphate + H + tetradecenoate-n-C141  (periplasm)
   Genes: tesA

159. Phospholipase A1 phosphatidylglycerol n C141  periplasm
   H2O + Phosphatidylglycerol-ditetradec-7-enoyl-n-C141 => 2-Acyl-sn-glycero-3-phosphoglycerol-n-C141 + H + tetradecenoate-n-C141  (periplasm)
   Genes: pldA

160. Phospholipase A2 phosphatidylglycerol n C141  periplasm
   H2O + Phosphatidylglycerol-ditetradec-7-enoyl-n-C141 => 1-Acyl-sn-glycero-3-phosphoglycerol-n-C141 + H + tetradecenoate-n-C141  (periplasm)
   Genes: pldA

161. Lysophospholipase L1 2 acylglycerophosphoglycerol n C141  periplasm
   1-Acyl-sn-glycero-3-phosphoglycerol-n-C141 + H2O => Glycerophosphoglycerol + H + tetradecenoate-n-C141  (periplasm)
   Genes: tesA

162. cardiolipin synthase periplasmic n C160
   2 Phosphatidylglycerol-dihexadecanoyl-n-C160 <=> cardiolipin-tetrahexadecanoyl-n-C160 + Glycerol  (periplasm)
   Genes: clsA or clsB

163. cardiolipin hydrolase periplasm n C160
   cardiolipin-tetrahexadecanoyl-n-C160 + H2O => H + 1-2-dihexadecanoyl-sn-glycerol-3-phosphate + Phosphatidylglycerol-dihexadecanoyl-n-C160  (periplasm)

164. Phosphatidate phosphatase periplasmic n C160, EC 3.1.3.4
   H2O + 1-2-dihexadecanoyl-sn-glycerol-3-phosphate => 1-2-Diacyl-sn-glycerol-dihexadecanoyl-n-C160 + Phosphate  (periplasm)
   Genes: pgpB

165. Phospholipase A1 phosphatidate n C160  periplasm, EC 3.1.1.32
   H2O + 1-2-dihexadecanoyl-sn-glycerol-3-phosphate => 2-hexadecanoyl-sn-glycerol-3-phosphate + Hexadecanoate-n-C160  (periplasm)
   Genes: pldA

166. Phospholipase A2 phosphatidate n C160  periplasm, EC 3.1.1.4
   H2O + 1-2-dihexadecanoyl-sn-glycerol-3-phosphate => 1-hexadecanoyl-sn-glycerol-3-phosphate + H + Hexadecanoate-n-C160  (periplasm)
   Genes: pldA

167. Lysophospholipase L1 2 acylglycerophosphotidate n C160  periplasm, EC 3.1.1.5
   1-hexadecanoyl-sn-glycerol-3-phosphate + H2O => Glycerol-3-phosphate + H + Hexadecanoate-n-C160  (periplasm)
   Genes: tesA

168. Phospholipase A1 phosphatidylglycerol n C160  periplasm
   H2O + Phosphatidylglycerol-dihexadecanoyl-n-C160 => 2-Acyl-sn-glycero-3-phosphoglycerol-n-C160 + H + Hexadecanoate-n-C160  (periplasm)
   Genes: pldA

169. Phospholipase A2 phosphatidylglycerol n C160  periplasm
   H2O + Phosphatidylglycerol-dihexadecanoyl-n-C160 => 1-Acyl-sn-glycero-3-phosphoglycerol-n-C160 + H + Hexadecanoate-n-C160  (periplasm)
   Genes: pldA

170. Lysophospholipase L1 2 acylglycerophosphoglycerol n C160  periplasm
   1-Acyl-sn-glycero-3-phosphoglycerol-n-C160 + H2O => Glycerophosphoglycerol + H + Hexadecanoate-n-C160  (periplasm)
   Genes: tesA

171. cardiolipin synthase periplasmic n C161
   2 Phosphatidylglycerol-dihexadec-9-enoyl-n-C161 <=> cardiolipin-tetrahexadec-9-enoyl-n-C161 + Glycerol  (periplasm)
   Genes: clsA or clsB

172. cardiolipin hydrolase periplasm n C161
   cardiolipin-tetrahexadec-9-enoyl-n-C161 + H2O => H + 1-2-dihexadec-9-enoyl-sn-glycerol-3-phosphate + Phosphatidylglycerol-dihexadec-9-enoyl-n-C161  (periplasm)

173. Phosphatidate phosphatase periplasmic n C161
   H2O + 1-2-dihexadec-9-enoyl-sn-glycerol-3-phosphate => 1-2-Diacyl-sn-glycerol-dihexadec-9-enoyl-n-C161 + Phosphate  (periplasm)
   Genes: pgpB

174. Phospholipase A1 phosphatidate n C161  periplasm
   H2O + 1-2-dihexadec-9-enoyl-sn-glycerol-3-phosphate => 2-hexadec-9-enoyl-sn-glycerol-3-phosphate + Hexadecenoate-n-C161  (periplasm)
   Genes: pldA

175. Phospholipase A2 phosphatidate n C161  periplasm
   H2O + 1-2-dihexadec-9-enoyl-sn-glycerol-3-phosphate => 1-hexadec-9-enoyl-sn-glycerol-3-phosphate + H + Hexadecenoate-n-C161  (periplasm)
   Genes: pldA

176. Lysophospholipase L1 2 acylglycerophosphotidate n C161  periplasm
   1-hexadec-9-enoyl-sn-glycerol-3-phosphate + H2O => Glycerol-3-phosphate + H + Hexadecenoate-n-C161  (periplasm)
   Genes: tesA

177. Phospholipase A1 phosphatidylglycerol n C161  periplasm
   H2O + Phosphatidylglycerol-dihexadec-9-enoyl-n-C161 => 2-Acyl-sn-glycero-3-phosphoglycerol-n-C161 + H + Hexadecenoate-n-C161  (periplasm)
   Genes: pldA

178. Phospholipase A2 phosphatidylglycerol n C161  periplasm
   H2O + Phosphatidylglycerol-dihexadec-9-enoyl-n-C161 => 1-Acyl-sn-glycero-3-phosphoglycerol-n-C161 + H + Hexadecenoate-n-C161  (periplasm)
   Genes: pldA

179. Lysophospholipase L1 2 acylglycerophosphoglycerol n C161  periplasm
   1-Acyl-sn-glycero-3-phosphoglycerol-n-C161 + H2O => Glycerophosphoglycerol + H + Hexadecenoate-n-C161  (periplasm)
   Genes: tesA

180. cardiolipin synthase periplasmic n C180
   2 Phosphatidylglycerol-dioctadecanoyl-n-C180 <=> cardiolipin-tetraoctadecanoyl-n-C180 + Glycerol  (periplasm)
   Genes: clsA or clsB

181. cardiolipin hydrolase periplasm n C180
   cardiolipin-tetraoctadecanoyl-n-C180 + H2O => H + 1-2-dioctadecanoyl-sn-glycerol-3-phosphate + Phosphatidylglycerol-dioctadecanoyl-n-C180  (periplasm)

182. Phosphatidate phosphatase periplasmic n C180
   H2O + 1-2-dioctadecanoyl-sn-glycerol-3-phosphate => 1-2-Diacyl-sn-glycerol-dioctadecanoyl-n-C180 + Phosphate  (periplasm)
   Genes: pgpB

183. Phospholipase A1 phosphatidate n C180  periplasm, EC 3.1.1.32
   H2O + 1-2-dioctadecanoyl-sn-glycerol-3-phosphate => 2-octadecanoyl-sn-glycerol-3-phosphate + octadecanoate-n-C180  (periplasm)
   Genes: pldA

184. Phospholipase A2 phosphatidate n C180  periplasm, EC 3.1.1.4
   H2O + 1-2-dioctadecanoyl-sn-glycerol-3-phosphate => 1-octadecanoyl-sn-glycerol-3-phosphate + H + octadecanoate-n-C180  (periplasm)
   Genes: pldA

185. Lysophospholipase L1 2 acylglycerophosphotidate n C180  periplasm, EC 3.1.1.5
   1-octadecanoyl-sn-glycerol-3-phosphate + H2O => Glycerol-3-phosphate + H + octadecanoate-n-C180  (periplasm)
   Genes: tesA

186. Phospholipase A1 phosphatidylglycerol n C180  periplasm
   H2O + Phosphatidylglycerol-dioctadecanoyl-n-C180 => 2-Acyl-sn-glycero-3-phosphoglycerol-n-C180 + H + octadecanoate-n-C180  (periplasm)
   Genes: pldA

187. Phospholipase A2 phosphatidylglycerol n C180  periplasm
   H2O + Phosphatidylglycerol-dioctadecanoyl-n-C180 => 1-Acyl-sn-glycero-3-phosphoglycerol-n-C180 + H + octadecanoate-n-C180  (periplasm)
   Genes: pldA

188. Lysophospholipase L1 2 acylglycerophosphoglycerol n C180  periplasm
   1-Acyl-sn-glycero-3-phosphoglycerol-n-C180 + H2O => Glycerophosphoglycerol + H + octadecanoate-n-C180  (periplasm)
   Genes: tesA

189. cardiolipin synthase periplasmic n C181
   2 Phosphatidylglycerol-dioctadec-11-enoyl-n-C181 <=> cardiolipin-tetraoctadec-11-enoyl-n-C181 + Glycerol  (periplasm)
   Genes: clsA or clsB

190. cardiolipin hydrolase periplasm n C181
   cardiolipin-tetraoctadec-11-enoyl-n-C181 + H2O => H + 1-2-dioctadec-11-enoyl-sn-glycerol-3-phosphate + Phosphatidylglycerol-dioctadec-11-enoyl-n-C181  (periplasm)

191. Phosphatidate phosphatase periplasmic n C181
   H2O + 1-2-dioctadec-11-enoyl-sn-glycerol-3-phosphate => 1-2-Diacyl-sn-glycerol-dioctadec-11-enoyl-n-C181 + Phosphate  (periplasm)
   Genes: pgpB

192. Phospholipase A1 phosphatidate n C181  periplasm
   H2O + 1-2-dioctadec-11-enoyl-sn-glycerol-3-phosphate => 2-octadec-11-enoyl-sn-glycerol-3-phosphate + octadecenoate-n-C181  (periplasm)
   Genes: pldA

193. Phospholipase A2 phosphatidate n C181  periplasm
   H2O + 1-2-dioctadec-11-enoyl-sn-glycerol-3-phosphate => 1-octadec-11-enoyl-sn-glycerol-3-phosphate + H + octadecenoate-n-C181  (periplasm)
   Genes: pldA

194. Lysophospholipase L1 2 acylglycerophosphotidate n C181  periplasm
   1-octadec-11-enoyl-sn-glycerol-3-phosphate + H2O => Glycerol-3-phosphate + H + octadecenoate-n-C181  (periplasm)
   Genes: tesA

195. Phospholipase A1 phosphatidylglycerol n C181  periplasm
   H2O + Phosphatidylglycerol-dioctadec-11-enoyl-n-C181 => 2-Acyl-sn-glycero-3-phosphoglycerol-n-C181 + H + octadecenoate-n-C181  (periplasm)
   Genes: pldA

196. Phospholipase A2 phosphatidylglycerol n C181  periplasm
   H2O + Phosphatidylglycerol-dioctadec-11-enoyl-n-C181 => 1-Acyl-sn-glycero-3-phosphoglycerol-n-C181 + H + octadecenoate-n-C181  (periplasm)
   Genes: pldA

197. Lysophospholipase L1 2 acylglycerophosphoglycerol n C181  periplasm
   1-Acyl-sn-glycero-3-phosphoglycerol-n-C181 + H2O => Glycerophosphoglycerol + H + octadecenoate-n-C181  (periplasm)
   Genes: tesA

198. phosphatidylglycerol phosphate phosphatase periplasm n C140
   H2O + Phosphatidylglycerophosphate-ditetradecanoyl-n-C140 => Phosphatidylglycerol-ditetradecanoyl-n-C140 + Phosphate  (periplasm)
   Genes: pgpB or pgpA

199. phosphatidylglycerol phosphate phosphatase periplasm n C141
   H2O + Phosphatidylglycerophosphate-ditetradec-7-enoyl-n-C141 => Phosphatidylglycerol-ditetradec-7-enoyl-n-C141 + Phosphate  (periplasm)
   Genes: pgpA or pgpB

200. phosphatidylglycerol phosphate phosphatase periplasm n C160, EC 3.1.3.27
   H2O + Phosphatidylglycerophosphate-dihexadecanoyl-n-C160 => Phosphatidylglycerol-dihexadecanoyl-n-C160 + Phosphate  (periplasm)
   Genes: pgpA or pgpB

201. phosphatidylglycerol phosphate phosphatase periplasm n C161, EC 3.1.3.27
   H2O + Phosphatidylglycerophosphate-dihexadec-9-enoyl-n-C161 => Phosphatidylglycerol-dihexadec-9-enoyl-n-C161 + Phosphate  (periplasm)
   Genes: pgpB or pgpA

202. phosphatidylglycerol phosphate phosphatase periplasm n C180, EC 3.1.3.27
   H2O + Phosphatidylglycerophosphate-dioctadecanoyl-n-C180 => Phosphatidylglycerol-dioctadecanoyl-n-C180 + Phosphate  (periplasm)
   Genes: pgpB or pgpA

203. phosphatidylglycerol phosphate phosphatase periplasm n C181, EC 3.1.3.27
   H2O + Phosphatidylglycerophosphate-dioctadec-11-enoyl-n-C181 => Phosphatidylglycerol-dioctadec-11-enoyl-n-C181 + Phosphate  (periplasm)
   Genes: pgpA or pgpB

204. Phospholipase A1 phosphatidylethanolamine n C120  periplasm
   H2O + phosphatidylethanolamine-didodecanoyl-n-C120 => 2-Acyl-sn-glycero-3-phosphoethanolamine-n-C120 + Dodecanoate-n-C120 + H  (periplasm)
   Genes: pldA

205. Phospholipase A1 phosphatidylethanolamine n C140  periplasm
   H2O + phosphatidylethanolamine-ditetradecanoyl-n-C140 => 2-Acyl-sn-glycero-3-phosphoethanolamine-n-C140 + H + tetradecanoate-n-C140  (periplasm)
   Genes: pldA

206. Phospholipase A1 phosphatidylethanolamine n C141  periplasm
   H2O + phosphatidylethanolamine-ditetradec-7-enoyl-n-C141 => 2-Acyl-sn-glycero-3-phosphoethanolamine-n-C141 + H + tetradecenoate-n-C141  (periplasm)
   Genes: pldA

207. Phospholipase A1 phosphatidylethanolamine n C160  periplasm, EC 3.1.1.32
   H2O + phosphatidylethanolamine-dihexadecanoyl-n-C160 => 2-Acyl-sn-glycero-3-phosphoethanolamine-n-C160 + H + Hexadecanoate-n-C160  (periplasm)
   Genes: pldA

208. Phospholipase A1 phosphatidylethanolamine n C161  periplasm
   H2O + phosphatidylethanolamine-dihexadec-9enoyl-n-C161 => 2-Acyl-sn-glycero-3-phosphoethanolamine-n-C161 + H + Hexadecenoate-n-C161  (periplasm)
   Genes: pldA

209. Phospholipase A1 phosphatidylethanolamine n C180  periplasm, EC 3.1.1.32
   H2O + phosphatidylethanolamine-dioctadecanoyl-n-C180 => 2-Acyl-sn-glycero-3-phosphoethanolamine-n-C180 + H + octadecanoate-n-C180  (periplasm)
   Genes: pldA

210. Phospholipase A1 phosphatidylethanolamine n C181  periplasm
   H2O + phosphatidylethanolamine-dioctadec-11-enoyl-n-C181 => 2-Acyl-sn-glycero-3-phosphoethanolamine-n-C181 + H + octadecenoate-n-C181  (periplasm)
   Genes: pldA

211. Phospholipase A2 phosphatidylethanolamine n C120  periplasm
   H2O + phosphatidylethanolamine-didodecanoyl-n-C120 => 1-Acyl-sn-glycero-3-phosphoethanolamine-n-C120 + Dodecanoate-n-C120 + H  (periplasm)
   Genes: pldA

212. Lysophospholipase L1 2 acylglycerophosphoethanolamine n C120  periplasm
   1-Acyl-sn-glycero-3-phosphoethanolamine-n-C120 + H2O => Dodecanoate-n-C120 + sn-Glycero-3-phosphoethanolamine + H  (periplasm)
   Genes: tesA

213. Glycerophosphodiester phosphodiesterase Glycerophosphoethanolamine, EC 3.1.4.2, 3.1.4.46
   sn-Glycero-3-phosphoethanolamine + H2O => Ethanolamine + Glycerol-3-phosphate + H  (periplasm)
   Genes: glpQ

214. Phospholipase A2 phosphatidylethanolamine n C140  periplasm
   H2O + phosphatidylethanolamine-ditetradecanoyl-n-C140 => 1-Acyl-sn-glycero-3-phosphoethanolamine-n-C140 + H + tetradecanoate-n-C140  (periplasm)
   Genes: pldA

215. Lysophospholipase L1 2 acylglycerophosphoethanolamine n C140  periplasm
   1-Acyl-sn-glycero-3-phosphoethanolamine-n-C140 + H2O => sn-Glycero-3-phosphoethanolamine + H + tetradecanoate-n-C140  (periplasm)
   Genes: tesA

216. Phospholipase A2 phosphatidylethanolamine n C141  periplasm
   H2O + phosphatidylethanolamine-ditetradec-7-enoyl-n-C141 => 1-Acyl-sn-glycero-3-phosphoethanolamine-n-C141 + H + tetradecenoate-n-C141  (periplasm)
   Genes: pldA

217. Lysophospholipase L1 2 acylglycerophosphoethanolamine n C141  periplasm
   1-Acyl-sn-glycero-3-phosphoethanolamine-n-C141 + H2O => sn-Glycero-3-phosphoethanolamine + H + tetradecenoate-n-C141  (periplasm)
   Genes: tesA

218. Phospholipase A2 phosphatidylethanolamine n C160  periplasm
   H2O + phosphatidylethanolamine-dihexadecanoyl-n-C160 => 1-Acyl-sn-glycero-3-phosphoethanolamine-n-C160 + H + Hexadecanoate-n-C160  (periplasm)
   Genes: pldA

219. Lysophospholipase L1 2 acylglycerophosphoethanolamine n C160  periplasm
   1-Acyl-sn-glycero-3-phosphoethanolamine-n-C160 + H2O => sn-Glycero-3-phosphoethanolamine + H + Hexadecanoate-n-C160  (periplasm)
   Genes: tesA

220. Phospholipase A2 phosphatidylethanolamine n C161  periplasm
   H2O + phosphatidylethanolamine-dihexadec-9enoyl-n-C161 => 1-Acyl-sn-glycero-3-phosphoethanolamine-n-C161 + H + Hexadecenoate-n-C161  (periplasm)
   Genes: pldA

221. Lysophospholipase L1 2 acylglycerophosphoethanolamine n C161  periplasm
   1-Acyl-sn-glycero-3-phosphoethanolamine-n-C161 + H2O => sn-Glycero-3-phosphoethanolamine + H + Hexadecenoate-n-C161  (periplasm)
   Genes: tesA

222. Phospholipase A2 phosphatidylethanolamine n C180  periplasm
   H2O + phosphatidylethanolamine-dioctadecanoyl-n-C180 => 1-Acyl-sn-glycero-3-phosphoethanolamine-n-C180 + H + octadecanoate-n-C180  (periplasm)
   Genes: pldA

223. Lysophospholipase L1 2 acylglycerophosphoethanolamine n C180  periplasm
   1-Acyl-sn-glycero-3-phosphoethanolamine-n-C180 + H2O => sn-Glycero-3-phosphoethanolamine + H + octadecanoate-n-C180  (periplasm)
   Genes: tesA

224. Phospholipase A2 phosphatidylethanolamine n C181  periplasm
   H2O + phosphatidylethanolamine-dioctadec-11-enoyl-n-C181 => 1-Acyl-sn-glycero-3-phosphoethanolamine-n-C181 + H + octadecenoate-n-C181  (periplasm)
   Genes: pldA

225. Lysophospholipase L1 2 acylglycerophosphoethanolamine n C181  periplasm
   1-Acyl-sn-glycero-3-phosphoethanolamine-n-C181 + H2O => sn-Glycero-3-phosphoethanolamine + H + octadecenoate-n-C181  (periplasm)
   Genes: tesA